Tetrachlorodibenzodioxin
Coturnix japonica, Comparative Toxicogenomics Database, MeSH D013749

Tetrachlorodibenzodioxin results in increased expression of mRNA:
- CYP1A1 (PMID 19884122)
- CYP1A5 (PMID 23142756)

Tetrachlorodibenzodioxin results in increased activity of protein:
- AHR (PMID 22923492)

Tetrachlorodibenzodioxin results in decreased expression of mRNA:
- CYP1A1 (PMID 20821598)
